# Necroptosis
KEGG network variation map nt06527, Homo sapiens
Category: Pathway view; Cellular processes

Members:
TNF-RIPK1/3 signaling pathway (N01621): TNF -> TNFRSF1A -> (TRAF2/5+TRADD+RIPK1+RIPK3)
Regulation of extrinsic apoptotic pathway, XIAP (N01583): XIAP -| (RIPK1+RIPK3+FADD+CASP8)
TNFSF10-RIPK1/3 signaling pathway (N01631): TNFSF10 -> TNFRSF10 -> (RIPK1+RIPK3)
FASLG-RIPK1/3 signaling pathway (N01632): FASLG -> FAS -> FADD -> (RIPK1+RIPK3)
CYLD regulation of RIPK1/3 (N01625): CYLD -> (RIPK1+RIPK3)
CASP8 regulation of RIPK1/3 (N01663): CASP8 -| (RIPK1+RIPK3)
SQSTM1 regulation of RIPK1/3 (N01650): SQSTM1 -> (RIPK1+RIPK3)
IFN-RIPK1/3 signaling pathway (N01662): IFN -> IFNR -> JAKs -> STAT+IRF9 => (RIPK1+RIPK3)
TLR4-RIPK3 signaling pathway (N01634): TLR4 -> TICAM2 -> TICAM1 -> RIPK3
TLR3-RIPK3 signaling pathway (N01633): TLR3 -> TICAM1 -> RIPK3

Cross-references:
PATH: hsa04217
